Cyanate degradation

Organism: Oryza sativa
Source: Plant Reactome R-OSA-1119586; GO: cyanate catabolic process (GO:0009440)

cyanate degradation
Data source: RiceCyc

Part of: Inorganic nutrients metabolism

Steps, following the curated links (steps without a link are placed after those that make their inputs):

Step 1. Cyanate lyase
HCO3- + cyanate + H+ -> CO2 + carbamate
Compartment: cytosol
Catalysed by: Cyanate hydratase (LOC_Os10g33270) (CYN), cyanate hydratase activity (EC 4.2.1.104)
Where:
  HCO3- = hydrogencarbonate
Followed by: step 2

Step 2. carbonic anhydrase
CO2 + H2O -> HCO3-
Compartment: cytosol
Catalysed by: carbonate dehydratase, carbonate dehydratase activity (EC 4.2.1.1)
Where:
  carbonate dehydratase = any of bifunctional monodehydroascorbate reductase and carbonic anhydrasenectarin-3 precursor (LOC_OS02G33030) (Os02g0533300), bifunctional monodehydroascorbate reductase and carbonic anhydrasenectarin-3 precursor (LOC_OS04G33660), bifunctional monodehydroascorbate reductase and carbonic anhydrasenectarin-3 precursor (LOC_OS08G32750) (Os08g0423500), bifunctional monodehydroascorbate reductase and carbonic anhydrasenectarin-3 precursor (LOC_OS08G32780) (LOC_OS08G32780.1), bifunctional monodehydroascorbate reductase and carbonic anhydrasenectarin-3 precursor (LOC_OS08G32840), bifunctional monodehydroascorbate reductase and carbonic anhydrasenectarin-3 precursor (LOC_OS08G36630) (Os08g0470200), bifunctional monodehydroascorbate reductase and carbonic anhydrasenectarin-3 precursor (LOC_OS08G36680), bifunctional monodehydroascorbate reductase and carbonic anhydrasenectarin-3 precursor (LOC_OS09G28150) (Os09g0454500), bifunctional monodehydroascorbate reductase and carbonic anhydrasenectarin-3 precursor (LOC_OS11G05520) (Os11g0153200), bifunctional monodehydroascorbate reductase and carbonic anhydrasenectarin-3 precursor (LOC_OS12G05730) (Os12g0153500), carbonic anhydrase (LOC_OS01G45274), carbonic anhydrase (LOC_OS09G28910) (Os09g0464000)

Step 3. carbamate + 2 H+ -> CO2 + NH4+
carbamate + 2 H+ -> CO2 + NH4+
Compartment: cytosol

Participating genes (13): CYN, LOC_OS08G32780.1, LOC_Os01g45274, LOC_Os04g33660, LOC_Os08g32840, LOC_Os08g36680, Os02g0533300, Os08g0423500, Os08g0470200, Os09g0454500, Os09g0464000, Os11g0153200, Os12g0153500